Benzenaminium, 4,4'-(3-oxo-1,5-pentanediyl)bis(N,N-dimethyl-N-2-propenyl-), Dibromide
Apricaphanius iberus, Comparative Toxicogenomics Database, MeSH D002093

Benzenaminium, 4,4'-(3-oxo-1,5-pentanediyl)bis(N,N-dimethyl-N-2-propenyl-), Dibromide results in decreased activity of protein:
- ACHE (PMID 18433895)

Interactions in context:
- Benzenaminium, 4,4'-(3-oxo-1,5-pentanediyl)bis(N,N-dimethyl-N-2-propenyl-), Dibromide inhibits the reaction [ACHE protein results in increased metabolism of Acetylthiocholine] (PMID 18433895)
